Vesicle fusion in cytotoxic T cell degranulation (Human)
GO-CAM causal activity model. Organism: Homo sapiens.

Activities:
1. protein-macromolecule adaptor activity, enabled by STXBP2 [PMID 28265073]
   input: STX11 [PMID 28265073]
   occurs in: immunological synapse (part of cytotoxic T cell) [PMID 24910990]
   part of: SNARE complex assembly (part of cytotoxic T cell degranulation) [PMID 28265073]
   directly positively regulates (+) step 2 (SNARE complex fusogenic activity) [PMID 28265073]
2. fusogenic activity, enabled by SNARE complex (made of SNAP23, STX11, VAMP8) [PMID 28265073]
   occurs in: immunological synapse (part of cytotoxic T cell) [PMID 26771955]
   part of: vesicle fusion (part of cytotoxic T cell degranulation) [PMID 28265073]

Gene products: SNAP23, STX11, STXBP2, VAMP8